Regulator: FOXP2 (forkhead box P2)
Species: Homo sapiens
Database: CollecTRI2
Regulator class: DNA-binding transcription factor
Content: signed links from curated resources and from text mining of abstracts (ExTRI2); counts in brackets are statements of an increase or a decrease

Activated targets (25):
- KDM5B (lysine demethylase 5B): ExTRI2; PMID 30728054
- HSPA5 (heat shock protein family A (Hsp70) member 5): ExTRI2; PMID 29484998
- RELN (reelin): SIGNOR (2 up, 0 down); PMID 25232744
- SRPX (sushi repeat containing protein X-linked): TRRUST; PMID 20858596
- AUTS2 (activator of transcription and developmental regulator AUTS2): SIGNOR (2 up, 0 down); PMID 25232744
- FOS (Fos proto-oncogene, AP-1 transcription factor subunit): ExTRI2; PMID 37205337
- RPS6KA6 (ribosomal protein S6 kinase A6): ExTRI2 (2 up, 0 down); PMID 35607372
- BCL2 (BCL2 apoptosis regulator): ExTRI2; PMID 31887421
- CDH1 (cadherin 1): ExTRI2 (3 up, 0 down); PMID 33718155, 26142732
- PDGFRA (platelet derived growth factor receptor alpha): ExTRI2; PMID 24453072
- MMP2 (matrix metallopeptidase 2): ExTRI2; PMID 35667086
- TGFB1 (transforming growth factor beta 1): ExTRI2 (2 up, 0 down); PMID 34519127, 28900488
- PHF2 (PHD finger protein 2): ExTRI2 (3 up, 0 down); PMID 33718155
- CDK1 (cyclin dependent kinase 1): ExTRI2; PMID 35667086
- CDKN1A (cyclin dependent kinase inhibitor 1A): ExTRI2; PMID 26034982
- DRD1 (dopamine receptor D1): ExTRI2; PMID 31711176
- HOPX (HOP homeobox): ExTRI2; PMID 17428829
- APBA2 (amyloid beta precursor protein binding family A member 2): ExTRI2; PMID 30357341
- FBP1 (fructose-bisphosphatase 1): ExTRI2 (2 up, 0 down); PMID 37713600
- DNASE1L3 (deoxyribonuclease 1L3): ExTRI2 (2 up, 0 down); PMID 36684646
- GRIN2B (glutamate ionotropic receptor NMDA type subunit 2B): SIGNOR (2 up, 0 down); PMID 25232744
- GHRH (growth hormone releasing hormone): ExTRI2; PMID 31420539
- MMP9 (matrix metallopeptidase 9): ExTRI2; PMID 35667086
- MYCN (MYCN proto-oncogene, bHLH transcription factor): ExTRI2; PMID 17428829
- AGGF1 (angiogenic factor with G-patch and FHA domains 1): ExTRI2 (2 up, 0 down); PMID 29499945, 32183046

Repressed targets (20):
- MET (MET proto-oncogene, receptor tyrosine kinase): ExTRI2, TRRUST, SIGNOR, DoRothEA_A (0 up, 7 down); PMID 21832174, 37593506
- BAX (BCL2 associated X, apoptosis regulator): ExTRI2; PMID 31887421
- CCND1 (cyclin D1): ExTRI2 (1 up, 1 down); PMID 35281860, 35667086
- SCGB1A1 (secretoglobin family 1A member 1): ExTRI2, GOA, NTNU Curated (0 up, 6 down); PMID 14701752, 20553735, 11358962, 23451260
- SRPX2 (sushi repeat containing protein X-linked 2): ExTRI2, TRRUST, NTNU Curated (0 up, 4 down); PMID 20858596, 21711233, 26212494, 29920554, 24179158, 30393191
- PLAUR (plasminogen activator, urokinase receptor): ExTRI2, HTRI, TRRUST, DoRothEA_A (2 up, 3 down); PMID 20858596, 21711233
- HIP1R (huntingtin interacting protein 1 related): ExTRI2; PMID 27224915
- SFTPB (surfactant protein B): ExTRI2; PMID 31240265
- SLTM (SAFB like transcription modulator): ExTRI2 (0 up, 2 down); PMID 21832174, 37668356, 35061934
- NKX2-1 (NK2 homeobox 1): TRRUST; PMID 18239190
- CCND2 (cyclin D2): ExTRI2 (1 up, 2 down); PMID 32064168
- IL2 (interleukin 2): ExTRI2; PMID 12692134
- PCNA (proliferating cell nuclear antigen): ExTRI2; PMID 35281860
- CASP9 (caspase 9): ExTRI2; PMID 31887421
- TLE3 (TLE family member 3, transcriptional corepressor): ExTRI2; PMID 29922639
- DISC1 (DISC1 scaffold protein): ExTRI2; PMID 26212494, 22434823
- SFTPC (surfactant protein C): ExTRI2, NTNU Curated (1 up, 2 down); PMID 18239190, 20553735, 11358962
- MEF2C (myocyte enhancer factor 2C): ExTRI2; PMID 27595386
- CNTNAP2 (contactin associated protein 2): ExTRI2, HTRI, TRRUST, DoRothEA_A (4 up, 7 down); PMID 18987363, 18987364, 19582487, 28488276, 26497390, 22133810, 34641913, 23602712 and 4 more
- ROBO1 (roundabout guidance receptor 1): ExTRI2; PMID 29922639

Targets with no sign in the literature, given a positive sign by the database's default rules (24):
- CADM1 (cell adhesion molecule 1): ExTRI2; PMID 22272290
- CCN5 (cellular communication network factor 5): ExTRI2; PMID 25027557
- CER1 (cerberus 1, DAN family BMP antagonist): ExTRI2; PMID 25027557
- CYFIP1 (cytoplasmic FMR1 interacting protein 1): ExTRI2; PMID 27351196
- EFNB3 (ephrin B3): ExTRI2; PMID 25027557
- EZR (ezrin): ExTRI2; PMID 28798667
- FOXC1 (forkhead box C1): ExTRI2; PMID 12408963
- FOXP3 (forkhead box P3): ExTRI2; PMID 18475085
- HGF (hepatocyte growth factor): ExTRI2; PMID 37668356
- KDM5A (lysine demethylase 5A): ExTRI2; PMID 37713600
- MIR200C (microRNA 200c): ExTRI2; PMID 26212494
- MSN (moesin): ExTRI2; PMID 28798667
- NCOR2 (nuclear receptor corepressor 2): ExTRI2; PMID 25027557
- NEUROD2 (neuronal differentiation 2): ExTRI2; PMID 25027557
- PAX3 (paired box 3): ExTRI2; PMID 25027557
- PDPN (podoplanin): ExTRI2; PMID 17428829
- PRICKLE1 (prickle planar cell polarity protein 1): ExTRI2; PMID 25027557
- RBFOX1 (RNA binding fox-1 homolog 1): ExTRI2; PMID 23602712
- RDX (radixin): ExTRI2; PMID 28798667
- SFRP4 (secreted frizzled related protein 4): ExTRI2; PMID 25027557
- SLIT1 (slit guidance ligand 1): ExTRI2; PMID 25027557
- SNW1 (SNW domain containing 1): ExTRI2; PMID 25027557
- SYN1 (synapsin I): ExTRI2; PMID 31545395
- VIM (vimentin): ExTRI2; PMID 26142732
